MNXR184253: dipeptidyl-peptidase IV

Reaction: Peptides-holder (MNXM1091371) + H(+) (MNXM1) + DIPEPTIDES (MNXM511494) = Dipeptidyl-Peptidase-IV-Substrates (MNXM1091406) + H2O (WATER)
Mass and charge balanced.
Compounds:
- Peptides-holder (MNXM1091371; seedM:cpd36163), C2H3NO2*2, charge 0, SMILES [*][NH2+][C@@H]([*])C(=O)[O-]
- H(+) (MNXM1; mnx:PROTON), H, charge 1, SMILES [H+]
- DIPEPTIDES (MNXM511494; seedM:cpd26871), C4H6N2O3*2, charge 0, SMILES [*]C([NH3+])C(=O)NC([*])C(=O)[O-]
- Dipeptidyl-Peptidase-IV-Substrates (MNXM1091406; seedM:cpd36514), C6H8N3O4*4, charge 1, SMILES [*]OC(=O)[C@H]([*])NC(=O)[C@H]([*])NC(=O)[C@H]([*])[NH3+]
- H2O (WATER; mnx:WATER), H2O, charge 0, SMILES [H]O[H]
EC numbers: 3.4.14.5 (dipeptidyl-peptidase IV)

The same reaction in each source database:
- ModelSEED rxn41795: H2O + Dipeptidyl-Peptidase-IV-Substrates = H+ + DIPEPTIDES + Peptides-holder
